EC 3.4.21.57: leucyl endopeptidase

Reaction catalysed:
- Hydrolysis of proteins. Preferential cleavage: Leu-|-Xaa in small molecule substrates
Other names: leucine-specific serine proteinase; plant Leu-proteinase
Comments:
- The enzyme from spinach leaves shows high specificity for leucine in peptides and 4-nitroanilides.
Class: Hydrolases (EC 3.-.-.-) > Acting on peptide bonds (peptidases) (EC 3.4.-.-) > Serine endopeptidases (EC 3.4.21.-)
